Level of organisation: Tissue
Organ: proximal tubular epithelium
Component: object major urinary protein (rat) (PR:P02761), action increased
Upstream events: Increased, Binding of chemicals to 2u (serum)
Downstream events: Increase, Cytotoxicity (renal tubular cell)

Name: Increased, Accumulation of alpha2u microglobulin (proximal tubular epithelium)
Key event 708, AOP-Wiki

Part of:
- Alpha2u-microglobulin cytotoxicity leading to renal tubular adenomas and carcinomas (in male rat) (AOP 105, as key event)